Automatic matches of the figure's words to Homo sapiens gene names (unchecked): JUN, PARP1, TNNI3, ALPI, COX8A, COX7B, COX7C, COX7A2, CALM2, CPT2, NDUFB2, DECR1, DDIT3, NDUFA6, ACAA2, SCO2, HADH, SLC2A1, SDHB, NDUFV2, SCP2, NDUFS3, NDUFA5, PRKAG1, VDAC3, TNF, VDAC2, SLC25A5
Automatic matches of the figure's words to Mus musculus gene names (unchecked): Jun, Parp1, Tnni3, Alpi, Cox8a, Cox7b, Cox7c, Cox7a2, Calm2, Cpt2, Ndufb2, Decr1, Ddit3, Ndufa6, Acaa2, Sco2, Hadh, Slc2a1, Sdhb, Ndufv2, Scp2, Ndufs3, Ndufa5, Prkag1, Vdac3, Tnf, Vdac2, Slc25a5

Caption: (a) Analysis of hub genes from protein-protein interaction (PPI) network for the candidate pathways. Nodes encircled in pink, red, blue, yellow, green, and brown indicate significant genes in pathways involved oxidative phosphorylation, cardiac muscle contraction, calcium signalling, fatty acid metabolism, insulin resistance, apoptosis, and TNF pathway, respectively. (b) Validation of key genes in ventricular tissue of rats in control, low and high STZ treatment groups using RT-PCR. ∗P < 0.05, ∗∗P < 0.01, ∗∗∗P < 0.001. Compared with control. n = 6 − 7 per group.
Paper: Molecular Correlates of Early Onset of Diabetic Cardiomyopathy: Possible Therapeutic Targets. Dongjuan Wang, et al. Oxid Med Cell Longev. 2022;2022:9014155. PMC9023181, F4
Pathway figure: Molecular Correlates of Early Onset of Diabetic Cardiomyopathy: Possible Therapeutic Targets
